Candidate Mus musculus genes, from OCR of the figure and alias matching: Meg3, Ltp, Pten

Caption: Proposed models for the roles of Meg3 in regulating surface GluA1 expression and activity-dependent synaptic potentiation. Meg3 has been proposed to act as an endogenous competing RNA for a subset of miRNAs that regulate the level of PTEN in neurons. We hypothesize that Meg3 is involved in fine-tuning the activity of the PTEN/PI3K/AKT signaling pathway to regulate the optimal number of surface AMPARs in neurons. (Left panel) Downregulation of Meg3 leads to a partial overactivation of AKT signaling via two distinct mechanisms, namely enhanced PI3K activity and the downregulation of PTEN expression, which subsequently lead to an increase in surface GluA1 expression. One of the underlying mechanisms might involve the loss of Meg3 interactions with a subset of miRNAs that regulate essential components of the PTEN/PI3K/AKT signaling pathway. (Right panel) Our data suggest that Meg3 is required for full activation of AKT and activity-dependent delivery of AMPARs to the plasma membrane during chem-LTP. We propose that Meg3 may regulate synaptic plasticity through distinct regulatory mechanisms such as: (1) polycomb repressive complex 2 (PRC2)-dependent chromatin remodeling; (2) interaction with miRNAs; or (3) the allosteric modulation of PI3K and/or PIP3, ensuring the optimal activation of PI3K signaling to maintain LTP.
Paper: The Activity-Induced Long Non-Coding RNA Meg3 Modulates AMPA Receptor Surface Expression in Primary Cortical Neurons. Men C. Tan, et al. Front Cell Neurosci. 2017;11:124. PMC5413565, F6
Pathway figure: Proposed models for the roles of Meg3 in regulating surface GluA1 expression and activity-dependent synaptic potentiation
